Equation: dADP + ATP = dATP + ADP
Participants:
- dADP [dADP(3−)]: CHEBI:57667; formula C10H12N5O9P2, charge -3; SMILES Nc1ncnc2c1ncn2[C@H]1C[C@H](O)[C@@H](COP(=O)([O-])OP(=O)([O-])[O-])O1
- ATP [ATP(4−)]: CHEBI:30616; formula C10H12N5O13P3, charge -4; SMILES Nc1ncnc2c1ncn2[C@@H]1O[C@H](COP(=O)([O-])OP(=O)([O-])OP(=O)([O-])[O-])[C@@H](O)[C@H]1O
- dATP [dATP(4−)]: CHEBI:61404; formula C10H12N5O12P3, charge -4; SMILES Nc1ncnc2c1ncn2[C@H]1C[C@H](O)[C@@H](COP(=O)([O-])OP(=O)([O-])OP(=O)([O-])[O-])O1
- ADP [ADP(3−)]: CHEBI:456216; formula C10H12N5O10P2, charge -3; SMILES Nc1ncnc2c1ncn2[C@@H]1O[C@H](COP(=O)([O-])OP(=O)([O-])[O-])[C@@H](O)[C@H]1O
Reaction SMILES (left to right): NC1=NC=NC2=C1N=CN2[C@H]1C[C@H](O)[C@@H](COP(=O)([O-])OP(=O)([O-])[O-])O1.NC1=NC=NC2=C1N=CN2[C@@H]1O[C@H](COP(=O)([O-])OP(=O)([O-])OP(=O)([O-])[O-])[C@@H](O)[C@H]1O>>NC1=NC=NC2=C1N=CN2[C@H]1C[C@H](O)[C@@H](COP(=O)([O-])OP(=O)([O-])OP(=O)([O-])[O-])O1.NC1=NC=NC2=C1N=CN2[C@@H]1O[C@H](COP(=O)([O-])OP(=O)([O-])[O-])[C@@H](O)[C@H]1O
Status: approved, chemically balanced.
Specific form of: a 2'-deoxyribonucleoside 5'-diphosphate + ATP = a 2'-deoxyribonucleoside 5'-triphosphate + ADP (RHEA:44640)

Literature: PMID:1659321

Enzyme classification: EC 2.7.4.6, nucleoside-diphosphate kinase
Cross-references: EcoCyc DADPKIN-RXN; MetaCyc DADPKIN-RXN; KEGG R01137
Rhea entry RHEA:27674.
